enabled by SNC1 Scer
Organism: Saccharomyces cerevisiae S288C
Type: Gene Ontology causal activity model

Other statements:
- SNC1 (located in plasma membrane) [direct assay: PMID 36125415]

Gene products: SNC1